Organism: Chlamydia pneumoniae (Chlamydophila pneumoniae)

Member: 3-deoxy-D-manno-octulosonic acid transferase, gene waaA (CPn_0154), UniProt Q46222, EC 2.4.99.12, 2.4.99.13, 2.4.99.14
  lipid IVA (E. coli) + CMP-3-deoxy-beta-D-manno-octulosonate = alpha-Kdo-(2->6)-lipid IVA (E. coli) + CMP + H(+) [RHEA:28066] PMID:10951204, PMID:8748024
  alpha-Kdo-(2->6)-lipid IVA (E. coli) + CMP-3-deoxy-beta-D-manno-octulosonate = alpha-Kdo-(2->4)-alpha-Kdo-(2->6)-lipid IVA (E. coli) + CMP + H(+) [RHEA:28062] PMID:10951204, PMID:8748024
  alpha-Kdo-(2->4)-alpha-Kdo-(2->6)-lipid IVA (E. coli) + CMP-3-deoxy-beta-D-manno-octulosonate = alpha-Kdo-(2->8)-alpha-Kdo-(2->4)-alpha-Kdo-(2->6)-lipid IVA (E. coli) + CMP + H(+) [RHEA:28154] PMID:10951204, PMID:8748024
  Location: Cell inner membrane; Single-pass membrane protein; Cytoplasmic side
  Function: Involved in lipopolysaccharide (LPS) biosynthesis. Catalyzes the transfer of three 3-deoxy-D-manno-octulosonate (Kdo) residues from CMP-Kdo to lipid IV(A), the tetraacyldisaccharide-1,4'-bisphosphate precursor of lipid A. Thus generates the genus-specific LPS epitope of Chlamydia, composed of the trisaccharide alpha-Kdo-(2->8)-alpha-Kdo-(2->4)-alpha-Kdo.

Pathway: LPS core biosynthesis (bacterial outer membrane biogenesis) in Chlamydia pneumoniae (Chlamydophila pneumoniae).
